An enzyme class
Reactions measured:
- Acetyl-CoA + 1-Organyl-2-lyso-sn-glycero-3-phosphocholine <-> Coenzyme A + 1-Alkyl-2-acetyl-sn-glycero-3-phosphocholine
- Acetyl-CoA + 1-O-Hexadecyl-lyso-sn-glycero-3-phosphocholine <-> Coenzyme A + 1-O-Hexadecyl-2-acetyl-sn-glycero-3-phosphocholine

EC 2.3.1.67, 1-alkylglycerophosphocholine O-acetyltransferase (SABIO-RK enzyme)
Other names: acetyl-CoA:1-alkyl-sn-glycero-3-phosphocholine 2-O-acetyltransferase; acetyl-CoA:1-alkyl-2-lyso-sn-glycero-3-phosphocholine 2-O-acetyltransferase; acetyl-CoA:lyso-PAF acetyltransferase; 1-alkyl-2-lysolecithin acetyltransferase; acyl-CoA:1-alkyl-sn-glycero-3-phosphocholine acyltransferase; blood platelet-activating factor acetyltransferase; lyso-GPC:acetyl CoA acetyltransferase; lyso-platelet activating factor:acetyl-CoA acetyltransferase; lysoPAF:acetyl CoA acetyltransferase; PAF acetyltransferase; platelet-activating factor acylhydrolase; platelet-activating factor-synthesizing enzyme; 1-alkyl-2-lyso-sn-glycero-3-phosphocholine acetyltransferase; lyso-platelet-activating factor:acetyl-CoA acetyltransferase
Class: Transferases > Acyltransferases > Acyltransferases